Relations of Homo sapiens MIR4267 in Comparative Toxicogenomics Database, through Pathway Commons

MIR4267 is affected by Lactic Acid [PMID 30851411]; mancozeb [PMID 33396126]; paracetamol [PMID 25092309].